Reaction: L-aspartate (MNXM1364497) + ATP (MNXM3) + [L-Asp(4-L-Arg)]n (MNXM739685) = ADP (MNXM40333) + [L-Asp(4-L-Arg)]n-L-Asp (MNXM726766) + phosphate (MNXM9)
Not balanced or not checked.
Compounds:
- L-aspartate (MNXM1364497; chebi:29991), C4H6NO4, charge -1, SMILES [NH3+][C@@H](CC(=O)[O-])C(=O)[O-]
- ATP (MNXM3; chebi:30616), C10H12N5O13P3, charge -4, SMILES NC1=NC=NC2=C1N=CN2[C@@H]1O[C@H](COP(=O)([O-])OP(=O)([O-])OP(=O)([O-])[O-])[C@@H](O)[C@H]1O
- [L-Asp(4-L-Arg)]n (MNXM739685; seedM:cpd20957)
- ADP (MNXM40333; chebi:456216), C10H12N5O10P2, charge -3, SMILES NC1=NC=NC2=C1N=CN2[C@@H]1O[C@H](COP(=O)([O-])OP(=O)([O-])[O-])[C@@H](O)[C@H]1O
- [L-Asp(4-L-Arg)]n-L-Asp (MNXM726766; seedM:cpd20958)
- phosphate (MNXM9; chebi:43474), HO4P, charge -2, SMILES [H]OP(=O)([O-])[O-]

The same reaction in each source database:
- ModelSEED: ATP + L-Aspartate + [L-Asp(4-L-Arg)]n = ADP + Phosphate + H+ + [L-Asp(4-L-Arg)]n-L-Asp

Names: cyanophycin:L-aspartate ligase (ADP-forming); R09592; cyanophycin synthase (L-aspartate-adding)
EC numbers: 6.3.2.29 (cyanophycin synthase (L-aspartate-adding))
Source identifiers: ModelSEED rxn16435
MetaNetX MNXR173771
